Reaction: a menaquinone (MNXM1088960) + nitrous oxide (MNXM738430) + H2O (WATER) = a menaquinol (MNXM1088961) + 2 nitric oxide (MNXM1107902)
Not balanced or not checked.

The same reaction in each source database:
- Rhea: a menaquinol + 2 nitric oxide = nitrous oxide + a menaquinone + H2O

Names: nitric oxide reductase (menaquinol)
EC numbers: 1.7.5.2 (nitric oxide reductase (menaquinol))
Source identifiers: Rhea 30215
MetaNetX MNXR166637
